A KEGG ortholog group

Pathways
ABC transporters (map02010)

Functional classification
KEGG Orthology (KO) > Brite Hierarchies > Protein families: signaling and cellular processes > Transporters
Transporters > ABC transporters, prokaryotic type > Saccharide, polyol, and lipid transporters > General nucleoside transporter

The ortholog described above: basic membrane protein A and related proteins
KEGG ortholog K07335
Symbol: bmpA, bmpB, tmpC

Genes in model organisms
Bacillus subtilis subsp. subtilis 168: yufN
Pseudomonas aeruginosa PAO1: PA0146

Cross-references
COG: COG1744
TC: 3.A.1.2.10 3.A.1.2.12 3.A.1.2.17 3.A.1.2.31

References
Martinussen J et al. Two nucleoside transporters in Lactococcus lactis with different substrate specificities. Microbiology 156:3148-57 (2010) doi:10.1099/mic.0.039818-0
Deka RK et al. The PnrA (Tp0319; TmpC) lipoprotein represents a new family of bacterial purine nucleoside receptor encoded within an ATP-binding cassette (ABC)-like operon in Treponema pallidum. J Biol Chem 281:8072-81 (2006) doi:10.1074/jbc.M511405200
